Relations of Homo sapiens KRTAP19-2 in Comparative Toxicogenomics Database, through Pathway Commons
This database curates links between chemicals and genes. Its gene-to-gene pairs are inferred by rule, often only because both genes are linked to the same chemical, so the cited papers may not show a direct effect.

KRTAP19-2 is affected by CGP 52608 [PMID 28238834]; benzo[a]pyrene [PMID 27901495]; bisphenol A [PMID 31601247]; bisphenol F [PMID 31601247]; butanal [PMID 26079696]; fulvestrant [PMID 31601247].
KRTAP19-2 is in a complex with RORA.